Organism: Homo sapiens
Source: CancerGeneCensus, flag

Members (358):
ABI1, ABL1, ACKR3, ACVR1, ACVR2A, AFF4, AKT1, AKT2, ALK, AMER1, APC, APOBEC3B, AR, ARHGAP26, ARHGAP35, ARID1A, ARID1B, ARID2, ARNT, ASXL1, ATM, ATP1A1, ATP2B3, ATR, ATRX, AXIN1, AXIN2, B2M, BAP1, BARD1, BAX, BCL10, BCL11A, BCL9, BCL9L, BCOR, BCORL1, BIRC3, BLM, BMPR1A, BRAF, BRCA1, BRCA2, BRD4, BRIP1, BTK, BUB1B, CACNA1D, CALR, CAMTA1
CARD11, CARS1, CASP8, CBFA2T3, CBFB, CBL, CBLB, CCDC6, CCNB1IP1, CCND1, CCND2, CCNE1, CD79A, CD79B, CDC73, CDH1, CDH11, CDK12, CDK4, CDK6, CDKN1B, CDKN2A, CDKN2C, CEBPA, CHD4, CHEK2, CIC, CIITA, CLTC, CLTCL1, CNBP, CNOT3, CREB3L1, CREB3L2, CREBBP, CRTC1, CSF3R, CTCF, CTNNB1, CUX1, CXCR4, CYLD, DAXX, DDB2, DDIT3, DDR2, DDX10, DDX3X, DDX5, DDX6
DICER1, DNM2, DNMT3A, DROSHA, EBF1, EGFR, EIF3E, ELF4, ELK4, ELL, EML4, EP300, EPAS1, EPS15, ERBB2, ERBB3, ERBB4, ERCC2, ERCC3, ERCC4, ERCC5, ERG, ESR1, ETNK1, ETV6, EWSR1, EZH2, EZR, FANCD2, FAS, FAT1, FAT4, FBXO11, FBXW7, FCGR2B, FES, FGFR1, FGFR2, FGFR3, FGFR4, FHIT, FLT3, FLT4, FOXA1, FOXL2, FUBP1, FUS, GAS7, GATA1, GATA2
GATA3, GNA11, GNAQ, GNAS, GPC3, GRIN2A, H3-3A, H3C11, HEY1, HIF1A, HIP1, HNF1A, HNRNPA2B1, HOXA11, HRAS, IDH1, IDH2, IKBKB, IKZF1, IKZF3, IL6ST, IL7R, IRS4, JAK1, JAK2, JAK3, KAT6A, KDM5C, KDM6A, KDR, KEAP1, KIT, KLF4, KMT2A, KMT2C, KMT2D, KNL1, KRAS, LATS1, LATS2, LCK, LEF1, LIFR, LMNA, LRP1B, LZTR1, MAP2K1, MAP2K2, MAP2K4, MAP3K1
MAP3K13, MAPK1, MAX, MED12, MEN1, MET, MLH1, MLLT10, MPL, MSH2, MSH6, MTOR, MYB, MYC, MYCN, MYD88, MYOD1, NAB2, NCOA2, NCOR1, NCOR2, NDRG1, NF1, NF2, NFE2L2, NFKBIE, NONO, NOTCH1, NOTCH2, NPM1, NRAS, NT5C2, NTRK1, NTRK2, NTRK3, PAFAH1B2, PAX3, PAX5, PAX7, PAX8, PBRM1, PBX1, PDCD1LG2, PDGFRA, PER1, PHF6, PHOX2B, PICALM, PIK3CA, PIK3CB
PIK3R1, PIM1, PLCG1, PMS2, POLD1, POLE, POT1, POU2AF1, POU5F1, PPARG, PPM1D, PPP2R1A, PPP6C, PRDM1, PRDM16, PREX2, PRKACA, PRKAR1A, PSIP1, PTCH1, PTEN, PTK6, PTPN11, PTPN13, PTPRB, PTPRT, QKI, RABEP1, RAC1, RAD21, RAD50, RAD51C, RAF1, RANBP2, RAP1GDS1, RB1, RBM10, RECQL4, RET, RHOA, RHOH, RNF213, RNF43, ROS1, RPL5, RUNX1T1, RXRA, SALL4, SDHA, SDHAF2
SETBP1, SETD2, SF3B1, SFPQ, SH2B3, SIX1, SLC34A2, SMAD2, SMAD3, SMAD4, SMARCA4, SMARCB1, SMO, SOCS1, SOS1, SOX2, SPEN, SPOP, SRC, SRSF2, STAG2, STAT3, STAT5B, STK11, SUFU, SUZ12, TBL1XR1, TBX3, TCF7L2, TCL1A, TENT5C, TERT, TET1, TET2, TFE3, TGFBR2, TNFAIP3, TNFRSF14, TOP1, TP53, TP63, TRAF7, TRRAP, TSC1, TSC2, U2AF1, UBR5, USP8, VHL, WAS
WIF1, WT1, WWTR1, XPO1, YAP1, ZBTB16, ZFHX3, ZRSR2

Category: hallmark